Methyl Parathion
Chrysemys picta, Comparative Toxicogenomics Database, MeSH D008743

Interactions in context:
- Methyl Parathion inhibits the reaction [[6-fluorotestosterone co-treated with Norgestrel] binds to and results in increased activity of AR protein] (PMID 33049310)
- Methyl Parathion binds to and results in increased activity of ESR1 protein (PMID 33049310)
